Organism: Legionella pneumophila (strain Lens)

Member: Thiazole synthase, gene thiG (lpl1458), UniProt Q5WWJ5, EC 2.8.1.10
  [ThiS sulfur-carrier protein]-C-terminal-Gly-aminoethanethioate + 2-iminoacetate + 1-deoxy-D-xylulose 5-phosphate = [ThiS sulfur-carrier protein]-C-terminal Gly-Gly + 2-[(2R,5Z)-2-carboxy-4-methylthiazol-5(2H)-ylidene]ethyl phosphate + 2 H2O + H(+) [RHEA:26297]
  Location: Cytoplasm
  Function: Catalyzes the rearrangement of 1-deoxy-D-xylulose 5-phosphate (DXP) to produce the thiazole phosphate moiety of thiamine. Sulfur is provided by the thiocarboxylate moiety of the carrier protein ThiS. In vitro, sulfur can be provided by H(2)S.
  Evidence for the pathway: by sequence model

Pathway: thiamine diphosphate biosynthesis (cofactor biosynthesis) in Legionella pneumophila (strain Lens).
